A compound

Properties
Formula: C15H22O2
Exact mass: 234.1620
Mol weight: 234.33

Classification
Phytochemical compounds > Terpenoids > Sesquiterpenoids (C15) > Others

Name of this compound: Helminthosporal
KEGG compound C09677

Cross-references
CAS: 723-61-5
PubChem: 11867
ChEBI: 5647
KNApSAcK: C00003140
NIKKAJI: J17.187E
